NF-X1-type zinc finger protein NFXL1
KEGG ortholog K15683
Symbol: NFXL1, OZFP

Functional classification
- KEGG Orthology (KO) > Brite Hierarchies > Protein families: genetic information processing > Ubiquitin system
- Ubiquitin system > Ubiquitin ligases (E3) > Single Ring-finger type E3 > NFX1 proteins

Genes in model organisms
- Homo sapiens (human): NFXL1
- Mus musculus (house mouse): Nfxl1
- Drosophila melanogaster (fruit fly): CG15011
- Arabidopsis thaliana (thale cress): NFXL2
- Rattus norvegicus (rat): Nfxl1
- Danio rerio (zebrafish): nfxl1
- Oryza sativa japonica (Japanese rice): 4324058

References
- Mussig C et al. Structure and putative function of NFX1-like proteins in plants. Plant Biol (Stuttg) 12:381-94 (2010) doi:10.1111/j.1438-8677.2009.00303.x
- Lisso J et al. NFXL2 modifies cuticle properties in Arabidopsis. Plant Signal Behav 7:551-5 (2012) doi:10.4161/psb.19838
